MNXR149125: ganglioside galactosyltransferase

Reaction: UDP (MNXM1102130) + Asialo-GM1 (MNXM730797) = GA2 (MNXM730802) + UDP-D-galactose (MNXM741191)
Not balanced or not checked.
Compounds:
- UDP (MNXM1102130; keggG:G10619)
- Asialo-GM1 (MNXM730797; keggG:G00124)
- GA2 (MNXM730802; keggG:G00123)
- UDP-D-galactose (MNXM741191; keggG:G10609)
EC numbers: 2.4.1.62 (ganglioside galactosyltransferase)

The same reaction in each source database:
- KEGG R05956: UDP-D-galactose + GA2 <=> UDP + Asialo-GM1
